# TYSND1
Organism: Homo sapiens
Identifier: Q2T9J0
Protein name: Peroxisomal leader peptide-processing protease

Regulation collected from pathway and interaction resources:
LONP2 (Lon protease homolog 2, peroxisomal) inhibits TYSND1 [SIGNOR; PMID 22002062]
TYSND1 (Peroxisomal leader peptide-processing protease) inhibits TYSND1 [SIGNOR; PMID 22002062]
CTCF (Transcriptional repressor CTCF) induces transcription of TYSND1 [DoRothEA-A, ENCODE-proximal, ORegAnno, PAZAR, DoRothEA confidence A; PMID 22951020]

Intercellular roles and location: intracellular, transmembrane